LCN2: pathway-derived functional interactions
Reactome functional interaction network. Organism: Homo sapiens.

LCN2 is acted on by [catalysis, same complex, shared input] SLC22A17.
LCN2 is acted on by [expression control] EGR1, EP300, SP1, SPI1, STAT3.